cupric chloride
Daphnia pulex, Comparative Toxicogenomics Database, MeSH C029892

Cupric chloride results in increased expression of mRNA:
- MT2A, MT4 (PMID 24113165)

Cupric chloride results in decreased expression of mRNA:
- MT3 (PMID 24113165)
